Regulon: SCO5723 regulon
Species: Streptomyces coelicolor A3(2)
Database: Abasy Atlas

Repressed targets (1):
- SCO5723, regulator, BldB: weak evidence
